Proadifen
Rattus norvegicus, Comparative Toxicogenomics Database, MeSH D011335

Proadifen results in increased expression of protein:
- Sqstm1 (PMID 26964495)

Interactions in context:
- Proadifen promotes the reaction [cypermethrin results in increased secretion of GOT1 protein] (PMID 11428908)
- Proadifen promotes the reaction [cypermethrin results in increased secretion of GPT protein] (PMID 11428908)

Effects on cell and tissue processes:
- Proadifen promotes the reaction [usnic acid results in decreased ATP biosynthetic process], in Hepatocytes, Cells, Cultured (PMID 23686521)
- Proadifen inhibits the reaction [bis(4-nitrophenyl)phosphate promotes the reaction [isoprothiolane metabolite results in increased cell death]], in Hepatocytes, Cells, Cultured (PMID 9285037)
- Proadifen promotes the reaction [usnic acid results in decreased cellular respiration], in Hepatocytes, Cells, Cultured (PMID 23686521)
- Proadifen inhibits the reaction [Dexamethasone results in increased erythromycin metabolic process], in Lymphocytes (PMID 16844145)
- Proadifen inhibits the reaction [[Dexamethasone results in increased erythromycin metabolic process] which results in decreased methylation of Erythromycin], in Lymphocytes (PMID 16844145)
- Proadifen inhibits the reaction [Pregnenolone Carbonitrile results in increased erythromycin metabolic process], in Brain (PMID 16673044)
- Proadifen inhibits the reaction [Pregnenolone Carbonitrile results in increased erythromycin metabolic process], in Liver (PMID 16673044)
- Proadifen inhibits the reaction [[Pregnenolone Carbonitrile results in increased erythromycin metabolic process] which results in decreased methylation of Erythromycin], in Brain (PMID 16673044)
- Proadifen inhibits the reaction [[Pregnenolone Carbonitrile results in increased erythromycin metabolic process] which results in decreased methylation of Erythromycin], in Liver (PMID 16673044)
- Proadifen results in decreased erythromycin metabolic process, in Lymphocytes (PMID 16844145)
- Proadifen results in decreased erythromycin metabolic process, in Brain (PMID 16673044)
- Proadifen results in decreased erythromycin metabolic process, in Liver (PMID 16673044)
- [Proadifen results in decreased erythromycin metabolic process] which results in increased methylation of Erythromycin, in Lymphocytes (PMID 16844145)
- [Proadifen results in decreased erythromycin metabolic process] which results in increased methylation of Erythromycin, in Brain (PMID 16673044)
- [Proadifen results in decreased erythromycin metabolic process] which results in increased methylation of Erythromycin, in Liver (PMID 16673044)
- Proadifen promotes the reaction [2,3-dimethoxy-1,4-naphthoquinone results in increased glutathione metabolic process], in Liver (PMID 20803752)
- Proadifen promotes the reaction [[2,3-dimethoxy-1,4-naphthoquinone results in increased glutathione metabolic process] which results in decreased abundance of Glutathione], in Liver (PMID 20803752)
- Proadifen promotes the reaction [[2,3-dimethoxy-1,4-naphthoquinone results in increased glutathione metabolic process] which results in increased abundance of Glutathione Disulfide], in Liver (PMID 20803752)
- Proadifen inhibits the reaction [[Flavin Mononucleotide co-treated with Sodium Chloride co-treated with Edetic Acid co-treated with ammonium ferrous sulfate co-treated with NADP metabolite co-treated with Enzymes and Coenzymes] results in increased lipid oxidation] (PMID 106178)
- Proadifen inhibits the reaction [[[Flavin Mononucleotide co-treated with Sodium Chloride co-treated with Edetic Acid co-treated with ammonium ferrous sulfate co-treated with NADP metabolite co-treated with Enzymes and Coenzymes] results in increased lipid oxidation] which results in increased abundance of Malondialdehyde] (PMID 106178)
- Proadifen promotes the reaction [2,3-dimethoxy-1,4-naphthoquinone results in increased lipid oxidation], in Liver (PMID 20803752)
- Proadifen promotes the reaction [[2,3-dimethoxy-1,4-naphthoquinone results in increased lipid oxidation] which results in increased abundance of Thiobarbituric Acid Reactive Substances], in Liver (PMID 20803752)
- Proadifen results in increased lysosome organization, in Hepatocytes, Cells, Cultured (PMID 26964495)
- Proadifen inhibits the reaction [bis(4-nitrophenyl)phosphate promotes the reaction [isoprothiolane metabolite results in increased membrane lipid catabolic process]], in Hepatocytes, Cells, Cultured (PMID 9285037)
- Proadifen inhibits the reaction [Ethyl Methanesulfonate results in increased membrane lipid catabolic process], in Hepatocytes, Cells, Cultured (PMID 10967318)
- Proadifen inhibits the reaction [Naproxen results in increased membrane lipid catabolic process], in Microsomes, Liver (PMID 7718302)
- Proadifen promotes the reaction [usnic acid results in increased necrotic cell death], in Hepatocytes, Cells, Cultured (PMID 23686521)
- Proadifen inhibits the reaction [fipronil results in decreased positive regulation of oxygen metabolic process], in Liver (PMID 25943759)
- Proadifen inhibits the reaction [Flutamide results in increased protein modification process], in Liver, Microsomes (PMID 8386241)
- Proadifen inhibits the reaction [Orphenadrine affects reactive oxygen species metabolic process], in Liver, Microsomes (PMID 23665940)
- Proadifen inhibits the reaction [[Orphenadrine co-treated with Phenobarbital] affects reactive oxygen species metabolic process], in Liver, Microsomes (PMID 23665940)
- Proadifen inhibits the reaction [Phenobarbital affects reactive oxygen species metabolic process], in Liver, Microsomes (PMID 23665940, 24025784)
- Proadifen inhibits the reaction [Piperonyl Butoxide affects the reaction [Phenobarbital affects reactive oxygen species metabolic process]], in Liver, Microsomes (PMID 24025784)
- alpha-Tocopherol inhibits the reaction [Proadifen results in increased response to toxic substance], in Liver (PMID 20803752)
- alpha-Tocopherol inhibits the reaction [[Proadifen results in increased response to toxic substance] which results in increased susceptibility to 2,3-dimethoxy-1,4-naphthoquinone], in Liver (PMID 20803752)
- Proadifen results in increased response to toxic substance, in Liver (PMID 20803752)
- [Proadifen results in increased response to toxic substance] which results in increased susceptibility to 2,3-dimethoxy-1,4-naphthoquinone, in Liver (PMID 20803752)
- Proadifen results in decreased xenobiotic catabolic process, in Liver, Microsomes (PMID 9817083)
- [Proadifen results in decreased xenobiotic catabolic process] which results in decreased metabolism of nonylphenol, in Liver, Microsomes (PMID 9817083)
